SULT2A1 (Homo sapiens): relations recorded in Recon X
The pairs below are inferred automatically from reactions and complexes. Any citations are for those, not for the pair itself.

SULT2A1 catalyses a step that follows the step catalysed by PAPSS1 [PMID 1588921, 2268288, 6950087, 7589785, 7678732, 7779757 and 23 more]; PAPSS2 [PMID 1588921, 2268288, 6950087, 7589785, 7678732, 7779757 and 23 more]; RDH8 [PMID 1588921, 10049998, 16399349]; SLC35B2 [PMID 1588921, 9799594, 11535246, 12145317, 12716889, 16399349]; STS [PMID 1588921, 1606923, 2668275, 6957717, 9799594, 10049998 and 16 more].
SULT2A1 catalyses a step that precedes the step catalysed by BPNT1 [PMID 1588921, 2268288, 6950087, 7589785, 7678732, 7779757 and 19 more]; SLCO1A2 [PMID 1588921, 9007731, 9334206, 11535246, 12507753]; SLCO1B1 [PMID 1588921, 9007731, 9334206, 11535246, 12507753]; SLCO2B1 [PMID 1588921, 9007731, 9334206, 11535246, 12507753]; STS [PMID 1588921, 1606923, 2668275, 6957717, 9799594, 10049998 and 6 more].
SULT2A1 controls consumption of 17beta-hydroxy-5alpha-androstan-3-one [PMID 1588921, 16399349]; 3'-phosphonato-5'-adenylyl sulfate(4-) [PMID 1588921, 2268288, 6950087, 7589785, 7678732, 7779757 and 18 more]; dehydroepiandrosterone [PMID 1588921, 2268288, 8185618, 10623578, 10752640, 10854859 and 10 more]; pregnenolone [PMID 7589785, 9799594, 12145317]; testosterone [PMID 1588921, 7589785, 16399349, 33629115].
SULT2A1 controls production of 5alpha-Dihydrotestosterone sulfate [PMID 1588921, 16399349]; adenosine 3',5'-bismonophosphate(4-) [PMID 1588921, 2268288, 6950087, 7589785, 7678732, 7779757 and 18 more]; dehydroepiandrosterone sulfate(1-) [PMID 1588921, 2268288, 8185618, 10854859, 11377982, 11457664 and 1 more]; pregnenolone sulfate [PMID 9799594, 12145317]; testosterone sulfate [PMID 1588921, 16399349].